A KEGG ortholog group

Name of this ortholog: Synechococcus phage minor coat protein
KEGG ortholog K27033
